SBML model, repository sybila/biodivine-boolean-models:  Bortezomib Responses in U266 Human Myeloma Cells

Publication: PMID 26163548

Systems models of biological networks show promise for informing drug target selection/qualification, identifying lead compounds and factors regulating disease progression, rationalizing combinatorial regimens, and explaining sources of intersubject variability and adverse drug reactions. However, most models of biological systems are qualitative and are not easily coupled with dynamical models of drug exposure-response relationships. In this proof-of-concept study, logic-based modeling of signal transduction pathways in U266 multiple myeloma (MM) cells is used to guide the development of a simple dynamical model linking bortezomib exposure to cellular outcomes. Bortezomib is a commonly used first-line agent in MM treatment; however, knowledge of the signal transduction pathways regulating bortezomib-mediated cell cytotoxicity is incomplete. A Boolean network model of 66 nodes was constructed that includes major survival and apoptotic pathways and was updated using responses to several chemical probes. Simulated responses to bortezomib were in good agreement with experimental data, and a reduction algorithm was used to identify key signaling proteins. Bortezomib-mediated apoptosis was not associated with suppression of nuclear factor κB (NFκB) protein inhibition in this cell line, which contradicts a major hypothesis of bortezomib pharmacodynamics. A pharmacodynamic model was developed that included three critical proteins (phospho-NFκB, BclxL, and cleaved poly (ADP ribose) polymerase). Model-fitted protein dynamics and cell proliferation profiles agreed with experimental data, and the model-predicted IC50 (3.5 nM) is comparable to the experimental value (1.5 nM). The cell-based pharmacodynamic model successfully links bortezomib exposure to MM cellular proliferation via protein dynamics, and this model may show utility in exploring bortezomib-based combination regimens.

Compartments: extracellular; cytosol

Species
- X: symbol S_35; in extracellular; fixed. Name: dummy factor
- TNFA: symbol S_39; in extracellular; fixed. Name: Tumor necrosis factor alpha Gene Name: TNF UNIPROT ID: P01375 Gene ID: 7124
- TNFAR: symbol S_59; in extracellular; fixed. Name: Tumor necrosis factor receptor alpha Gene Name: TRAF2 UNIPROT ID: Q12933 Gene ID: 7132
- Bort: symbol S_63; in extracellular; fixed. Name: Bortezomib proteasome inhibitor Used in the treatment of multiple myeloma
- SHP1: symbol S_65; in extracellular; fixed. Name: protein tyrosine phosphatase Gene Name: PTPN6 UNIPROT ID: P29350 Gene ID: 5777
- MAPK: symbol S_1; in cytosol; initial 0; levels 0-1. Name: mitogen-activated protein kinase Gene Name: MAPK1 UNIPROT ID: P28482 Gene ID: 5594
- IL6: symbol S_2; in cytosol; initial 0; levels 0-1. Name: Interleukin 6 Gene Name: IL6 UNIPROT ID: P05231 Gene ID: 3569
- BCL2: symbol S_3; in cytosol; initial 0; levels 0-1. Name: B-cell leukemia/lymphoma 2 Gene Name: BCL2 UNIPROT ID: P10415 Gene ID: 596
- STRESS: symbol S_4; in cytosol; initial 0; levels 0-1. Name: cellular stress induced by proteasome inhibition
- Cas9: symbol S_5; in cytosol; initial 0; levels 0-1. Name: Caspase 9 Gene Name: CASP9 UNIPROT ID: P55211 Gene ID: 842
- FLIP: symbol S_6; in cytosol; initial 0; levels 0-1. Name: FLICE-like inhibitory protein Gene Name: CFLAR UNIPROT ID: O15519 Gene ID: 8837
- GROWTH: symbol S_7; in cytosol; initial 0; levels 0-1
- pRB: symbol S_8; in cytosol; initial 0; levels 0-1. Name: retinoblastoma Gene Name: RB1 UNIPROT ID: P06400 Gene ID: 5925 This node refers to pRB in its hyperphosphorylated state.
- BID: symbol S_9; in cytosol; initial 0; levels 0-1. Name: BH3 interacting domain death agonist Gene Name: BID UNIPROT ID: P55957 Gene ID: 637
- MDM: symbol S_10; in cytosol; initial 0; levels 0-1. Name: murine double minute 2 Gene Name: MDM2 UNIPROT ID: Q00987 Gene ID: 4193
- cJun: symbol S_11; in cytosol; initial 0; levels 0-1. Name: c-jun transcription factor Gene Name: JUN UNIPROT ID: P05412 Gene ID: 3725
- BAD: symbol S_12; in cytosol; initial 0; levels 0-1. Name: BCL2-associated agonist of cell death Gene Name: BAD UNIPROT ID: Q92934 Gene ID: 572
- MITO: symbol S_13; in cytosol; initial 0; levels 0-1. Name: mitochondria
- p21: symbol S_14; in cytosol; initial 0; levels 0-1. Name: cyclin-dependent kinase inhibitor 1A Gene Name: CDKN1A UNIPROT ID: P38936 Gene ID: 1026
- PI3K: symbol S_15; in cytosol; initial 0; levels 0-1. Name: phosphoinositide-3-kinase Gene Name: PI3KR1 UNIPROT ID: P27986 Gene ID: 5295
- ATM: symbol S_16; in cytosol; initial 0; levels 0-1. Name: ataxia telangiectasia mutated Gene Name: ATM UNIPROT ID: Q13315 Gene ID: 472
- JAK2: symbol S_17; in cytosol; initial 0; levels 0-1. Name: Janus associated kinase 1 Gene Name: JAK2 UNIPROT ID: O60674 Gene ID: 3717
- Cas3: symbol S_18; in cytosol; initial 0; levels 0-1. Name: Caspase 3 Gene Name: CASP3 UNIPROT ID: P42574 Gene ID: 836
- Bclxl: symbol S_19; in cytosol; initial 0; levels 0-1. Name: B-cell linked protein extra large Gene Name: BCL2L1 UNIPROT ID: Q07817 Gene ID: 598
- IKK: symbol S_20; in cytosol; initial 0; levels 0-1. Name: Inhibitor of kappa B kinase Gene Name: IKBKB UNIPROT ID: O14920 Gene ID: 3551
- NIK: symbol S_21; in cytosol; initial 0; levels 0-1. Name: NFκB-inducing kinase Gene Name: MAP3K14 UNIPROT ID: Q99558 Gene ID: 9020
- FasL: symbol S_22; in cytosol; initial 0; levels 0-1. Name: Fas ligand Gene Name: FASLG UNIPROT ID: P48023 Gene ID: 356
- Prot: symbol S_23; in cytosol; initial 0; levels 0-1. Name: Proteasome
- MYC: symbol S_24; in cytosol; initial 0; levels 0-1. Name: myelocytomatosis viral oncogene homolog Gene Name: MYC UNIPROT ID: P01106 Gene ID: 4609
- RAF: symbol S_25; in cytosol; initial 0; levels 0-1. Name: proto-oncogene c-RAF Gene Name: RAF1 UNIPROT ID: P04049 Gene ID: 5894
- Cl_PARP: symbol S_26; in cytosol; initial 0; levels 0-1. Name: cleaved poly (ADP-ribose) polymerase Gene Name: PARP1 UNIPROT ID: P09874 Gene ID: 142
- CYCE: symbol S_27; in cytosol; initial 0; levels 0-1. Name: Cyclin E Gene Name: CCNE1 UNIPROT ID: P24864 Gene ID: 898
- AKT: symbol S_28; in cytosol; initial 0; levels 0-1. Name: protein kinase B Gene Name: AKT1 UNIPROT ID: P31749 Gene ID: 207
- RIP: symbol S_29; in cytosol; initial 0; levels 0-1. Name: receptor interacting protein Gene Name: RIPK1 UNIPROT ID: Q13546 Gene ID: 8737
- CDK4: symbol S_30; in cytosol; initial 0; levels 0-1. Name: Cyclin dependent kinase 4 Gene Name: CDK4 UNIPROT ID: P11802 Gene ID: 1019
- JNK: symbol S_31; in cytosol; initial 0; levels 0-1. Name: c-Jun N-terminal kinase Gene Name: MAPK8 UNIPROT ID: P45983 Gene ID: 5599
- MEK1: symbol S_32; in cytosol; initial 0; levels 0-1. Name: mitogen-activated protein kinase kinase 1 Gene Name: MAP2K1 UNIPROT ID: Q02750 Gene ID: 5604
- CIAP: symbol S_33; in cytosol; initial 0; levels 0-1. Name: inhibitor of apoptosis protein Gene Name: BIRC2 UNIPROT ID: Q13490 Gene ID: 329
- BAX: symbol S_34; in cytosol; initial 0; levels 0-1. Name: Bcl2-associated X protein Gene Name: BAX UNIPROT ID: Q07812 Gene ID: 581
- gp130: symbol S_36; in cytosol; initial 0; levels 0-1. Name: glycoprotein 130 Gene Name: IL6ST UNIPROT ID: P40189 Gene ID: 3572
- MEKK: symbol S_37; in cytosol; initial 0; levels 0-1. Name: MEK kinase Gene Name: MAP3K1 UNIPROT ID: Q13233 Gene ID: 4214
- STAT3: symbol S_38; in cytosol; initial 0; levels 0-1. Name: signal transducer and activator of transcription 3 Gene Name: STAT3 UNIPROT ID: P40763 Gene ID: 6774
- CDK6: symbol S_40; in cytosol; initial 0; levels 0-1. Name: Cyclin dependent kinase 6 Gene Name: CDK6 UNIPROT ID: Q00534 Gene ID: 1021
- CDK2: symbol S_41; in cytosol; initial 0; levels 0-1. Name: Cyclin dependent kinase 2 Gene Name: CDK2 UNIPROT ID: P24941 Gene ID: 1017
- XIAP: symbol S_42; in cytosol; initial 0; levels 0-1. Name: x-linked inhibitor of apoptosis Gene Name: XIAP UNIPROT ID: P98170 Gened ID: 331
- p27: symbol S_43; in cytosol; initial 0; levels 0-1. Name: cyclin-dependent kinase inhibitor 1B Gene Name: CDKN18 UNIPROT ID: P46527 Gene ID: 1027
- Smac: symbol S_44; in cytosol; initial 0; levels 0-1. Name: second mitochondriaderived activator of caspases Gene Name: DIABLO UNIPROT ID: Q9NR28 Gene ID: 56616
- MEKK2: symbol S_45; in cytosol; initial 0; levels 0-1. Name: MEK kinase 2 Gene Name: MAP3K2 UNIPROT ID: Q9Y2U5 Gene ID: 10746
- JAK1: symbol S_46; in cytosol; initial 0; levels 0-1. Name: Janus associated kinase 1 Gene Name: JAK1 UNIPROT ID: P23458 Gene ID: 3716
- Apo: symbol S_47; in cytosol; initial 0; levels 0-1. Name: Apoptosis Programmed cell death
- pNFKB: symbol S_48; in cytosol; initial 0; levels 0-1. Name: Phospho-nuclear factor kappa B
- MKK4: symbol S_49; in cytosol; initial 0; levels 0-1. Name: MAP kinase kinase 4 Gene Name: MAP2K4 UNIPROT ID: P45985 Gene ID: 6416
- pIKB: symbol S_50; in cytosol; initial 0; levels 0-1. Name: Phospho-inhibitor of NFκB Gene: NFKBIA UniProtID: P25963 Gene ID: 4792 pIκB is the phosphorylated form of the NFκB inhibitor, IκB.
- p53: symbol S_51; in cytosol; initial 0; levels 0-1. Name: p53 tumor suppressor Gene Name: TP53 UNIPROT ID: P04637 Gene ID: 7157
- Cas8: symbol S_52; in cytosol; initial 0; levels 0-1. Name: Caspase 8 Gene Name: CASP8 UNIPROT ID: Q14790 Gene ID: 841
- RAC: symbol S_53; in cytosol; initial 0; levels 0-1. Name: Ras related protein Gene Name: AKT1 UNIPROT ID: P31749 Gene ID: 207
- ERK: symbol S_54; in cytosol; initial 0; levels 0-1. Name: extracellular regulated MAP kinase Gene Name: MAPK3 UNIPROT ID: P27361 Gene ID: 5595
- DNAdam: symbol S_55; in cytosol; initial 0; levels 0-1. Name: DNA damage
- Fas: symbol S_56; in cytosol; initial 0; levels 0-1. Name: TNF receptor superfamily member 6 Gene Name: FAS UNIPROT ID: P25445 Gene ID: 355
- CYCD: symbol S_57; in cytosol; initial 0; levels 0-1. Name: Cyclin D Gene Name: CCND1 UNIPROT ID: P24385 Gene ID: 595
- RAS: symbol S_58; in cytosol; initial 0; levels 0-1. Name: small G-protein UNIPROT ID: P01112 Gene ID: 3265 Gene Name: RAS
- PTEN: symbol S_60; in cytosol; initial 0; levels 0-1. Name: phosphatase and tensin homolog Gene Name: PTEN UNIPROT ID: P60484 Gene ID: 5728
- Cytc: symbol S_61; in cytosol; initial 0; levels 0-1. Name: Cytochrome c Gene Name: CYCS UNIPROT ID: P99999 Gene ID: 54205
- TRAF3: symbol S_62; in cytosol; initial 0; levels 0-1. Name: TNF receptor-associated factor 3 Gene Name: TRAF3 UNIPROT ID: Q13114 Gene ID: 7187
- PIP3: symbol S_64; in cytosol; initial 0; levels 0-1. Name: Phosphatidylinositol (3,4,5)-triphosphate
- pSTAT3: symbol S_66; in cytosol; initial 0; levels 0-1. Name: phosphor-signal transducer and activator of transcription 3 Gene Name: STAT3 UNIPROT ID: P40763 Gene ID: 6774
- DNAPK: symbol S_67; in cytosol; initial 0; levels 0-1. Name: DNA-dependent protein kinase catalytic subunit Gene Name: PRKDC UNIPROT ID: P78527 Gene ID: 5591

Logical rules
- MAPK: level 1 if S_32 = 1; otherwise 0
   inputs: MEK1 (activates)
   MAPK is activated by MEK1.
- IL6: level 1 if S_48 = 1; otherwise 0
   inputs: pNFKB (activates)
   IL6 is activated by pNFKB.
- BCL2: level 1 if S_48 = 1 and not (S_12 = 1 or S_51 = 1) or S_66 = 1 and not (S_12 = 1 or S_51 = 1); otherwise 0
   inputs: pSTAT3 (activates), BAD (inhibits), pNFKB (activates), p53 (inhibits)
   pNFkB and pSTAT3 are positive regulators of BCL2. p53 and BAD are negative regulators of BCL2 that express dominance over pNFkB and pSTAT3.
- STRESS: level 1 if S_55 = 1 or not (S_55 = 1 or S_23 = 1); otherwise 0
   inputs: DNAdam (activates), Prot (inhibits)
   DNAdam activates STRESS. prot inhibits STRESS.
- Cas9: level 1 if S_61 = 1 and not (S_42 = 1 or S_28 = 1); otherwise 0
   inputs: AKT (inhibits), Cytc (activates), XIAP (inhibits)
   Cytc activates Cas9. AKT and XIAP are negative regulators of Cas9 that express dominance over Cytc.
- FLIP: level 1 if S_48 = 1; otherwise 0
   inputs: pNFKB (activates)
   FLIP is activated by pNFkB.
- GROWTH: level 1 if S_8 = 1; otherwise 0
   inputs: pRB (activates)
   GROWTH is activated by pRB.
- pRB: level 1 if S_41 = 1 and S_40 = 1 and S_30 = 1 or S_30 = 1 and S_40 = 1; otherwise 0
   inputs: CDK6 (activates), CDK2 (activates), CDK4 (activates)
   CDK2 activates pRB in conjunction with CDK4 and CDK6. CDK4 activates pRB in conjunction with CDK6.
- BID: level 1 if S_56 = 1 and not (S_3 = 1 or S_19 = 1) or S_52 = 1 and not (S_3 = 1 or S_19 = 1) or S_4 = 1 and not (S_3 = 1 or S_19 = 1); otherwise 0
   inputs: Bclxl (inhibits), Fas (activates), BCL2 (inhibits), Cas8 (activates), STRESS (activates)
   Cas8, Fas, and STRESS are positive regulators of BID. BCL2 and Bclxl are negative regulators of BID that express dominance over Cas8, Fas, and STRESS.
- MDM: level 1 if S_28 = 1 and not (S_16 = 1) or S_51 = 1 and not (S_16 = 1); otherwise 0
   inputs: AKT (activates), p53 (activates), ATM (inhibits)
   MDM is activated by AKT and p53. ATM inhibits MDM and is dominant over AKT and p53.
- cJun: level 1 if S_31 = 1; otherwise 0
   inputs: JNK (activates)
   cJun is activated by JNK.
- BAD: level 1 if not (S_28 = 1); otherwise 0
   inputs: AKT (inhibits)
   AKT is a negative regulator of BAD.
- MITO: level 1 if S_34 = 1; otherwise 0
   inputs: BAX (activates)
   Mitochondria is activated by Bax.
- p21: level 1 if S_51 = 1 and not (S_30 = 1 or S_24 = 1 or S_10 = 1 or S_28 = 1); otherwise 0
   inputs: MYC (inhibits), p53 (activates), AKT (inhibits), CDK4 (inhibits), MDM (inhibits)
   p21 is activated by p53 and inactivated by AKT, CDK4, MDM, and MYC. AKT, CDK4, MDM, and MYC all express dominance over p53.
- PI3K: level 1 if S_2 = 1 and S_36 = 1; otherwise 0
   inputs: IL6 (activates), gp130 (activates)
   IL6 activates PI3K in conjunction with gp130.
- ATM: level 1 if S_18 = 1 or S_55 = 1; otherwise 0
   inputs: Cas3 (activates), DNAdam (activates)
   Cas3 and DNAdam are positive regulators of ATM.
- JAK2: level 1 if S_2 = 1 and S_36 = 1 and not (S_65 = 1); otherwise 0
   inputs: SHP1 (inhibits), IL6 (activates), gp130 (activates)
   IL6 activates JAK2 in conjunction with gp130. SHP1 is a negative regulator of JAK2 that expresses dominance over IL6.
- Cas3: level 1 if S_5 = 1 and not (S_42 = 1) or S_52 = 1 and not (S_42 = 1); otherwise 0
   inputs: Cas9 (activates), Cas8 (activates), XIAP (inhibits)
   Cas8 and Cas9 are positive regulators of Cas3. XIAP is a negative regulator of Cas3 that expresses dominance over Cas8 and Cas9.
- Bclxl: level 1 if S_48 = 1 and not (S_51 = 1 or S_12 = 1 or S_34 = 1) or S_66 = 1 and not (S_51 = 1 or S_12 = 1 or S_34 = 1); otherwise 0
   inputs: BAD (inhibits), pSTAT3 (activates), pNFKB (activates), p53 (inhibits), BAX (inhibits)
   pNFkB and pSTAT3 are positive regulators of Bclxl. BAD, Bax, and p53 are negative regulators of Bclxl and are dominant over pNFkB and pSTAT3.
- IKK: level 1 if S_29 = 1 and S_21 = 1 or S_28 = 1; otherwise 0
   inputs: RIP (activates), NIK (activates), AKT (activates)
   RIP activates IKK in conjunction with NIK. AKT also activates IKK.
- NIK: level 1 if not (S_62 = 1); otherwise 0
   inputs: TRAF3 (inhibits)
   TRAF3 inactivates NIK.
- FasL: level 1 if S_11 = 1 or S_56 = 1; otherwise 0
   inputs: cJun (activates), Fas (activates)
   FasL is activated by cJun and Fas.
- Prot: level 1 if not (S_63 = 1); otherwise 0
   inputs: Bort (inhibits)
   Bort inactivates prot.
- MYC: level 1 if S_37 = 1 or S_66 = 1 or S_54 = 1; otherwise 0
   inputs: ERK (activates), pSTAT3 (activates), MEKK (activates)
   ERK, MEKK, and pSTAT3 are positive regulators of MYC.
- RAF: level 1 if S_58 = 1; otherwise 0
   inputs: RAS (activates)
   RAS is a postive regulator of RAF.
- Cl_PARP: level 1 if S_18 = 1; otherwise 0
   inputs: Cas3 (activates)
   C1_PARP is activated by Cas3.
- CYCE: level 1 if S_24 = 1; otherwise 0
   inputs: MYC (activates)
   CYCE is activated by MYC.
- AKT: level 1 if S_64 = 1; otherwise 0
   inputs: PIP3 (activates)
   AKT is activated by PIP3.
- RIP: level 1 if S_59 = 1 and S_39 = 1 or S_63 = 1; otherwise 0
   inputs: Bort (activates), TNFAR (activates), TNFA (activates)
   TNFa activates RIP in conjunction with TNFaR. Bort also activates RIP.
- CDK4: level 1 if S_57 = 1 and not (S_43 = 1 or S_14 = 1); otherwise 0
   inputs: CYCD (activates), p21 (inhibits), p27 (inhibits)
   CYCD activates CDK4. p21 and p27 are negative regulators for CDK4 that express dominance over CYCD.
- JNK: level 1 if S_49 = 1 and not (S_23 = 1); otherwise 0
   inputs: Prot (inhibits), MKK4 (activates)
   MKK4 is a positive regulator of JNK. Prot inactivates JNK and is dominant over MKK4.
- MEK1: level 1 if S_25 = 1; otherwise 0
   inputs: RAF (activates)
   MEK1 is activated by RAF.
- CIAP: level 1 if S_59 = 1; otherwise 0
   inputs: TNFAR (activates)
   TNFAR activates CIAP.
- BAX: level 1 if S_51 = 1 and not (S_19 = 1 or S_3 = 1) or S_9 = 1 and not (S_19 = 1 or S_3 = 1); otherwise 0
   inputs: Bclxl (inhibits), p53 (activates), BCL2 (inhibits), BID (activates)
   p53 and BID are positive regulators of Bax. Bclxl and BCL2 are negative regulators of Bax that express dominance over p53 and BID.
- gp130: level 1 if not (S_18 = 1); otherwise 0
   inputs: Cas3 (inhibits)
   Cas3 inactivates gp130.
- MEKK: level 1 if S_32 = 1; otherwise 0
   inputs: MEK1 (activates)
   MEK1 activates MEKK.
- STAT3: level 1 if not (S_18 = 1); otherwise 0
   inputs: Cas3 (inhibits)
   STAT3 is inactivated by Cas3.
- CDK6: level 1 if S_57 = 1; otherwise 0
   inputs: CYCD (activates)
   CYCD activates CDK6.
- CDK2: level 1 if S_27 = 1 and not (S_14 = 1); otherwise 0
   inputs: p21 (inhibits), CYCE (activates)
   CYCE activates CDK2. p53 is a negative regulator of CDK2 expressing dominance over CYCE.
- XIAP: level 1 if S_48 = 1 and not (S_44 = 1 or S_51 = 1) or S_66 = 1 and not (S_44 = 1 or S_51 = 1); otherwise 0
   inputs: Smac (inhibits), pSTAT3 (activates), pNFKB (activates), p53 (inhibits)
   pNFkB and pSTAT3 are positive regulators of XIAP. Smac and p53 are negative regulators of XIAP which are dominant over pNFkB and pSTAT3.
- p27: level 1 if S_51 = 1 and not (S_28 = 1 or S_30 = 1 or S_24 = 1); otherwise 0
   inputs: MYC (inhibits), AKT (inhibits), p53 (activates), CDK4 (inhibits)
   p53 activates p27. AKT, CDK4, and MYC express dominance over p53 and inhibit p27.
- Smac: level 1 if S_13 = 1; otherwise 0
   inputs: MITO (activates)
   Smac is activated by mitochondria.
- MEKK2: level 1 if S_53 = 1; otherwise 0
   inputs: RAC (activates)
   MEKK2 is activated by RAC.
- JAK1: level 1 if S_36 = 1 and S_2 = 1; otherwise 0
   inputs: SHP1 (inhibits), IL6 (activates), gp130 (activates)
   gp130 activates JAK1 in conjunction with IL6. SHP1 is a negative regulator of JAK1 that expresses dominance over IL6.
- Apo: level 1 if S_26 = 1; otherwise 0
   inputs: Cl_PARP (activates)
   Apoptosis is activated by C1_PARP.
- pNFKB: level 1 if S_23 = 1 and S_50 = 1 or S_35 = 1 or S_66 = 1 or S_50 = 1; otherwise 0
   inputs: pSTAT3 (activates), X (activates), pIKB (activates), Prot (activates)
   Prot activates pNFkB in conjunction with pIkB. pIkB, pSTAT3, and X also activates pNFkB.
- MKK4: level 1 if S_45 = 1; otherwise 0
   inputs: MEKK2 (activates)
   Mkk4 is activated by MEKK2.
- pIKB: level 1 if S_20 = 1; otherwise 0
   inputs: IKK (activates)
   pIkB is activated by IKK.
- p53: level 1 if S_67 = 1 and not (S_10 = 1 and S_23 = 1) or S_31 = 1 and not (S_10 = 1 and S_23 = 1); otherwise 0
   inputs: JNK (activates), MDM (inhibits), Prot (activates), DNAPK (activates)
   p53 is activated by DNAPK and JNK. In conjunction with prot, MDM expresses dominance over DNAPK and JNK as well as inhibits p53.
- Cas8: level 1 if S_56 = 1 and S_22 = 1 and not (S_6 = 1); otherwise 0
   inputs: FLIP (inhibits), Fas (activates), FasL (activates)
   Fas activates Cas8 in conjunction with FasL. FLIP is a negative regulator of Cas8 that expresses dominance over Fas.
- RAC: level 1 if S_4 = 1; otherwise 0
   inputs: STRESS (activates)
   RAC is activated by STRESS.
- ERK: level 1 if S_1 = 1; otherwise 0
   inputs: MAPK (activates)
   ERK is activated by MAPK.
- DNAdam: level 1 if S_4 = 1 or S_18 = 1; otherwise 0
   inputs: Cas3 (activates), STRESS (activates)
   Cas3 and STRESS activate DNAdam.
- Fas: level 1 if S_51 = 1 or S_22 = 1; otherwise 0
   inputs: p53 (activates), FasL (activates)
   FasL and p53 activate Fas.
- CYCD: level 1 if S_54 = 1 or S_24 = 1 or S_28 = 1; otherwise 0
   inputs: ERK (activates), MYC (activates), AKT (activates)
   CYCD is activated by AKT, ERK, and MYC.
- RAS: level 1 if S_65 = 1 or S_2 = 1 and S_36 = 1; otherwise 0
   inputs: SHP1 (activates), IL6 (activates), gp130 (activates)
   IL6 activates RAS in conjunction with gp130. SHP1 is a positive regulator of RAS.
- PTEN: level 1 if S_51 = 1; otherwise 0
   inputs: p53 (activates)
   PTEN is activated by p53.
- Cytc: level 1 if S_13 = 1; otherwise 0
   inputs: MITO (activates)
   Cytc is activated by MITO.
- TRAF3: level 1 if not (S_33 = 1); otherwise 0
   inputs: CIAP (inhibits)
   TRAF3 is inhibited by CIAP.
- PIP3: level 1 if S_64 = 1 and not (S_60 = 1); otherwise 0
   inputs: PIP3 (activates), PTEN (inhibits)
   PIP3 activates itself and is inactived by the dominant negative regulator PTEN.
- pSTAT3: level 1 if S_46 = 1 and S_38 = 1 and S_17 = 1 or S_17 = 1 and S_38 = 1 and S_46 = 1 and not (S_20 = 1) and not (S_31 = 1); otherwise 0
   inputs: IKK (inhibits), STAT3 (activates), JNK (inhibits), JAK2 (activates), JAK1 (activates)
   JAK2 activates pSTAT3 in conjunction with JAK1 and STAT3. JAK1 activates pSTAT3 in conjunction with JAK2 and STAT3. IKK and JNK are negative regulators of pSTAT3 which are dominant over JAK2.
- DNAPK: level 1 if S_16 = 1; otherwise 0
   inputs: ATM (activates)
   DNAPK is activvated by ATM.